Pathway: L-threonine degradation via oxydo-reductase pathway
Organism: Burkholderia pseudomallei (strain 1710b)

Class: Amino-acid degradation

Sub-pathway: glycine from L-threonine
Step 1 of 2: L-threonine 3-dehydrogenase, gene tdh (BURPS1710b_A1512), UniProt Q3JID4, EC 1.1.1.103
  L-threonine + NAD(+) = (2S)-2-amino-3-oxobutanoate + NADH + H(+) [RHEA:13161]
  Cofactors: Zn(2+)
  Location: Cytoplasm
  Evidence for the pathway: by sequence model
